Pathway: L-lysine biosynthesis via DAP pathway
Organism: Prochlorococcus marinus (strain AS9601)

Class: Amino-acid biosynthesis

Sub-pathway: (S)-tetrahydrodipicolinate from L-aspartate
Step 3 of 4: 4-hydroxy-tetrahydrodipicolinate synthase, gene dapA (A9601_18621), UniProt A2BTN4, EC 4.3.3.7
  L-aspartate 4-semialdehyde + pyruvate = (2S,4S)-4-hydroxy-2,3,4,5-tetrahydrodipicolinate + H2O + H(+) [RHEA:34171]
  Location: Cytoplasm
  Function: Catalyzes the condensation of (S)-aspartate-beta-semialdehyde [(S)-ASA] and pyruvate to 4-hydroxy-tetrahydrodipicolinate (HTPA).
  Evidence for the pathway: by sequence model

Sub-pathway: LL-2,6-diaminopimelate from (S)-tetrahydrodipicolinate (aminotransferase route)
Step 1 of 1: LL-diaminopimelate aminotransferase, gene dapL (A9601_17031), UniProt A2BT75, EC 2.6.1.83
  (2S,6S)-2,6-diaminopimelate + 2-oxoglutarate = (S)-2,3,4,5-tetrahydrodipicolinate + L-glutamate + H2O + H(+) [RHEA:23988]
  Cofactors: pyridoxal 5'-phosphate
  Function: Involved in the synthesis of meso-diaminopimelate (m-DAP or DL-DAP), required for both lysine and peptidoglycan biosynthesis. Catalyzes the direct conversion of tetrahydrodipicolinate to LL-diaminopimelate.
  Evidence for the pathway: by sequence model
